ochratoxin A (part 3 of 7)
Homo sapiens, Comparative Toxicogenomics Database, MeSH C025589

- ochratoxin A results in increased expression of and results in increased activity of MMP2 protein (PMID 32617660)
- ochratoxin A results in increased expression of and results in increased activity of MMP9 protein (PMID 32617660)
- [Citrinin co-treated with ochratoxin A] results in decreased expression of MMUT protein (PMID 39638853)
- [ochratoxin A results in increased acetylation of MRC2 promoter] which results in increased expression of MRC2 mRNA (PMID 29098329, 29098329)
- [Citrinin co-treated with ochratoxin A] results in decreased expression of MRPS14 protein (PMID 39638853)
- [ochratoxin A results in increased acetylation of MSLN promoter] which results in increased expression of MSLN mRNA (PMID 29098329, 29098329)
- [N,N,N',N'-tetrakis(2-pyridylmethyl)ethylenediamine co-treated with Zinc co-treated with ochratoxin A] results in increased expression of MT1A mRNA (PMID 19720134)
- Zinc promotes the reaction [ochratoxin A results in increased expression of MT1A mRNA] (PMID 23391613)
- [N,N,N',N'-tetrakis(2-pyridylmethyl)ethylenediamine co-treated with Zinc co-treated with ochratoxin A] results in increased expression of MT1B mRNA (PMID 19720134)
- [N,N,N',N'-tetrakis(2-pyridylmethyl)ethylenediamine co-treated with Zinc co-treated with ochratoxin A] results in increased expression of MT2A mRNA (PMID 19720134)
- Zinc deficiency inhibits the reaction [ochratoxin A results in increased expression of MT2A mRNA] (PMID 19720134)
- Zinc promotes the reaction [ochratoxin A results in increased expression of MT2A mRNA] (PMID 23391613)
- [ochratoxin A results in decreased acetylation of MTERF3 promoter] which results in decreased expression of MTERF3 mRNA (PMID 29098329, 29098329)
- [Aflatoxin M1 co-treated with ochratoxin A] results in decreased secretion of MUC2 protein (PMID 30904571)
- [Aflatoxin M1 co-treated with ochratoxin A] results in increased expression of MUC2 mRNA (PMID 30904571)
- [Aflatoxin M1 co-treated with Zearalenone co-treated with ochratoxin A] results in decreased expression of MUC2 mRNA (PMID 30904571)
- [Aflatoxin M1 co-treated with Zearalenone co-treated with ochratoxin A] results in decreased secretion of MUC2 protein (PMID 30904571)
- [Aflatoxin M1 co-treated with Zearalenone co-treated with ochratoxin A] results in decreased expression of MUC5AC mRNA (PMID 30904571)
- [Aflatoxin M1 co-treated with Zearalenone co-treated with ochratoxin A] results in increased secretion of MUC5AC protein (PMID 30904571)
- [Aflatoxin M1 co-treated with ochratoxin A] results in decreased expression of MUC5B mRNA (PMID 30904571)
- [Aflatoxin M1 co-treated with ochratoxin A] results in decreased secretion of MUC5B protein (PMID 30904571)
- [Aflatoxin M1 co-treated with Zearalenone co-treated with ochratoxin A] results in decreased expression of MUC5B mRNA (PMID 30904571)
- [Aflatoxin M1 co-treated with Zearalenone co-treated with ochratoxin A] results in decreased secretion of MUC5B protein (PMID 30904571)
- [Citrinin co-treated with ochratoxin A] results in increased expression of NAA15 protein (PMID 39638853)
- [ochratoxin A results in decreased acetylation of NCOA3 promoter] which results in decreased expression of NCOA3 mRNA (PMID 29098329, 29098329)
- 1-(2-(3,4-dichlorophenyl)ethyl)-4-methylpiperazine promotes the reaction [ochratoxin A results in increased expression of NCOA4 protein] (PMID 38896176)
- ferrostatin-1 inhibits the reaction [ochratoxin A results in increased expression of NCOA4 protein] (PMID 38896176)
- tetrahydro-N, N-dimethyl-2,2-diphenyl-3-furanmethanamine hydrochloride inhibits the reaction [ochratoxin A results in increased expression of NCOA4 protein] (PMID 38896176)
- [beauvericin co-treated with enniatins co-treated with ochratoxin A] results in increased expression of ND2 mRNA (PMID 34015425)
- [Plant Extracts co-treated with ochratoxin A co-treated with Zearalenone co-treated with beauvericin] results in increased expression of ND2 mRNA (PMID 34015425)
- [Plant Extracts co-treated with ochratoxin A co-treated with Zearalenone] results in increased expression of ND2 mRNA (PMID 34015425)
- [Plant Extracts co-treated with ochratoxin A] results in increased expression of ND2 mRNA (PMID 34015425)
- [Zearalenone co-treated with ochratoxin A] results in increased expression of ND2 mRNA (PMID 34015425)
- [beauvericin co-treated with enniatins co-treated with ochratoxin A] results in increased expression of ND3 mRNA (PMID 34015425)
- [Plant Extracts co-treated with ochratoxin A co-treated with Zearalenone co-treated with beauvericin] results in increased expression of ND3 mRNA (PMID 34015425)
- [Plant Extracts co-treated with ochratoxin A co-treated with Zearalenone] results in increased expression of ND3 mRNA (PMID 34015425)
- [Plant Extracts co-treated with ochratoxin A] results in increased expression of ND3 mRNA (PMID 34015425)
- [Zearalenone co-treated with ochratoxin A] results in increased expression of ND3 mRNA (PMID 34015425)
- [beauvericin co-treated with enniatins co-treated with ochratoxin A] results in decreased expression of ND4 mRNA (PMID 34015425)
- [Plant Extracts co-treated with ochratoxin A co-treated with Zearalenone co-treated with beauvericin] results in decreased expression of ND4 mRNA (PMID 34015425)
- [Plant Extracts co-treated with ochratoxin A] results in increased expression of ND4 mRNA (PMID 34015425)
- [beauvericin co-treated with enniatins co-treated with ochratoxin A] results in increased expression of ND4L mRNA (PMID 34015425)
- [Plant Extracts co-treated with ochratoxin A] results in increased expression of ND4L mRNA (PMID 34015425)
- [Zearalenone co-treated with ochratoxin A] results in increased expression of ND4L mRNA (PMID 34015425)
- [beauvericin co-treated with enniatins co-treated with ochratoxin A] results in increased expression of ND5 mRNA (PMID 34015425)
- [Plant Extracts co-treated with ochratoxin A co-treated with Zearalenone] results in increased expression of ND5 mRNA (PMID 34015425)
- [Plant Extracts co-treated with ochratoxin A] results in increased expression of ND5 mRNA (PMID 34015425)
- [Zearalenone co-treated with ochratoxin A] results in increased expression of ND5 mRNA (PMID 34015425)
- [beauvericin co-treated with enniatins co-treated with ochratoxin A] results in decreased expression of ND6 mRNA (PMID 34015425)
- [Plant Extracts co-treated with ochratoxin A co-treated with Zearalenone] results in increased expression of ND6 mRNA (PMID 34015425)
- [Zearalenone co-treated with ochratoxin A] results in increased expression of ND6 mRNA (PMID 34015425)
- [Citrinin co-treated with ochratoxin A] results in decreased expression of NDUFA8 protein (PMID 39638853)
- [ochratoxin A results in increased acetylation of NECTIN1 promoter] which results in increased expression of NECTIN1 mRNA (PMID 29098329, 29098329)
- [ochratoxin A results in increased acetylation of NFATC1 promoter] which results in increased expression of NFATC1 mRNA (PMID 29098329, 29098329)
- Acetylcysteine inhibits the reaction [ochratoxin A results in decreased expression of NFE2L2 protein] (PMID 38812125)
- NR1I2 protein affects the reaction [ochratoxin A results in increased expression of NFE2L2 mRNA] (PMID 30291945)
- [Citrinin co-treated with ochratoxin A] results in increased expression of NME1 protein (PMID 39638853)
- Acetylcysteine promotes the reaction [ochratoxin A results in increased expression of NQO1 protein] (PMID 38812125)
- [Citrinin co-treated with ochratoxin A] results in increased expression of NQO1 protein (PMID 39638853)
- Dactinomycin inhibits the reaction [ochratoxin A results in decreased expression of NR1I2 mRNA] (PMID 26341324)
- ochratoxin A inhibits the reaction [Rifampin results in increased activity of NR1I2 protein] (PMID 26341324)
- [Citrinin co-treated with ochratoxin A] results in increased expression of NRBP1 protein (PMID 39638853)
- [ochratoxin A results in decreased acetylation of NUP133 promoter] which results in decreased expression of NUP133 mRNA (PMID 29098329, 29098329)
- illite affects the reaction [ochratoxin A results in decreased expression of OCLN mRNA] (PMID 27153755)
- [beauvericin co-treated with enniatins co-treated with ochratoxin A] results in decreased expression of OSGIN1 mRNA (PMID 34015425)
- [Plant Extracts co-treated with ochratoxin A] results in increased expression of OSGIN1 mRNA (PMID 34015425)
- [Zearalenone co-treated with ochratoxin A] results in increased expression of OSGIN1 mRNA (PMID 34015425)
- [Aflatoxin M1 co-treated with ochratoxin A] results in increased expression of PARP1 protein (PMID 34126166)
- [Citrinin co-treated with ochratoxin A] results in decreased expression of PDCD4 mRNA (PMID 30428381)
- [Citrinin co-treated with ochratoxin A] results in decreased expression of PEX14 protein (PMID 39638853)
- [Citrinin co-treated with ochratoxin A] results in increased expression of PFAS protein (PMID 39638853)
- ochratoxin A results in increased phosphorylation of and results in decreased activity of and affects the localization of PKM protein (PMID 32835834)
- [ochratoxin A results in decreased acetylation of PMS1 promoter] which results in decreased expression of PMS1 mRNA (PMID 29098329, 29098329)
- [ochratoxin A results in increased acetylation of POLR2I promoter] which results in increased expression of POLR2I mRNA (PMID 29098329, 29098329)
- Oleanolic Acid inhibits the reaction [ochratoxin A results in increased expression of PPIF protein] (PMID 33465424)
- [ochratoxin A results in increased acetylation of PPP1R14B promoter] which results in increased expression of PPP1R14B mRNA (PMID 29098329, 29098329)
- [ochratoxin A results in increased acetylation of PRDX2 promoter] which results in increased expression of PRDX2 mRNA (PMID 29098329, 29098329)
- 1-(2-(3,4-dichlorophenyl)ethyl)-4-methylpiperazine promotes the reaction [ochratoxin A results in decreased expression of PRDX6 protein] (PMID 38896176)
- ferrostatin-1 inhibits the reaction [ochratoxin A results in decreased expression of PRDX6 protein] (PMID 38896176)
- tetrahydro-N, N-dimethyl-2,2-diphenyl-3-furanmethanamine hydrochloride inhibits the reaction [ochratoxin A results in decreased expression of PRDX6 protein] (PMID 38896176)
- [ochratoxin A results in increased acetylation of PRELP promoter] which results in increased expression of PRELP mRNA (PMID 29098329, 29098329)
- [ochratoxin A results in increased acetylation of PRKACA promoter] which results in increased expression of PRKACA mRNA (PMID 29098329, 29098329)
- [ochratoxin A results in increased acetylation of PRKCSH promoter] which results in increased expression of PRKCSH mRNA (PMID 29098329, 29098329)
- [ochratoxin A results in increased acetylation of PTGDS promoter] which results in increased expression of PTGDS mRNA (PMID 29098329, 29098329)
- [Citrinin co-treated with ochratoxin A] results in increased expression of PTGES3 protein (PMID 39638853)
- [ochratoxin A co-treated with Citrinin] results in decreased expression of PTGS2 mRNA (PMID 29673704)
- [ochratoxin A co-treated with Citrinin] results in decreased expression of PTGS2 protein (PMID 29673704)
- [ochratoxin A results in decreased acetylation of PWP1 promoter] which results in decreased expression of PWP1 mRNA (PMID 29098329, 29098329)
- [ochratoxin A results in decreased acetylation of RAD1 promoter] which results in decreased expression of RAD1 mRNA (PMID 29098329, 29098329)
- 2-(2-amino-3-methoxyphenyl)-4H-1-benzopyran-4-one inhibits the reaction [ochratoxin A results in decreased expression of RAD51] (PMID 24525463)
- SB 203580 inhibits the reaction [ochratoxin A results in decreased expression of RAD51] (PMID 24525463)
- TP53 mutant form inhibits the reaction [ochratoxin A results in decreased expression of RAD51] (PMID 24525463)
- [ochratoxin A results in decreased acetylation of RAD54B promoter] which results in decreased expression of RAD54B mRNA (PMID 29098329, 29098329)
- ochratoxin A affects the expression of and affects the phosphorylation of RB1 protein (PMID 28286205)
- [ochratoxin A results in decreased acetylation of RIPK2 promoter] which results in decreased expression of RIPK2 mRNA (PMID 29098329, 29098329)
- [ochratoxin A results in decreased acetylation of RNF8 promoter] which results in decreased expression of RNF8 mRNA (PMID 29098329, 29098329)
- [beauvericin co-treated with enniatins co-treated with ochratoxin A] results in decreased expression of RNR2 mRNA (PMID 34015425)
- [Plant Extracts co-treated with ochratoxin A co-treated with Zearalenone co-treated with beauvericin] results in decreased expression of RNR2 mRNA (PMID 34015425)
- [Plant Extracts co-treated with ochratoxin A co-treated with Zearalenone] results in decreased expression of RNR2 mRNA (PMID 34015425)
- [Plant Extracts co-treated with ochratoxin A] results in decreased expression of RNR2 mRNA (PMID 34015425)
- [Zearalenone co-treated with ochratoxin A] results in decreased expression of RNR2 mRNA (PMID 34015425)
- [Citrinin co-treated with ochratoxin A] results in decreased expression of S100A10 protein (PMID 39638853)
- [Citrinin co-treated with ochratoxin A] results in increased expression of SAE1 protein (PMID 39638853)
- [Citrinin co-treated with ochratoxin A] results in decreased expression of SDF2L1 protein (PMID 39638853)
- [ochratoxin A results in increased acetylation of SERPINA1 promoter] which results in increased expression of SERPINA1 mRNA (PMID 29098329, 29098329)
- ochratoxin A inhibits the reaction [Lipopolysaccharides results in increased expression of SERPINB2 mRNA] (PMID 18289624)
- ochratoxin A inhibits the reaction [Lipopolysaccharides results in increased expression of SERPINB2 protein] (PMID 18289624)
- ferrostatin-1 inhibits the reaction [ochratoxin A results in decreased expression of SIGMAR1 protein] (PMID 38896176)
- Ursolic Acid inhibits the reaction [ochratoxin A results in decreased expression of SIGMAR1 protein] (PMID 36587836)
- SLC22A11 protein affects the transport of ochratoxin A (PMID 10660625)
- Chlorides promotes the reaction [SLC22A6 protein results in increased uptake of ochratoxin A] (PMID 17353191)
- SLC22A6 protein results in increased uptake of ochratoxin A (PMID 16098483, 17353191)
- SLC22A8 protein affects the transport of ochratoxin A (PMID 11306713)
- SLC22A8 protein results in increased uptake of ochratoxin A (PMID 16098483)
- ochratoxin A promotes the reaction [N,N,N',N'-tetrakis(2-pyridylmethyl)ethylenediamine results in decreased expression of SLC30A1 mRNA] (PMID 19720134)
- Zinc inhibits the reaction [ochratoxin A promotes the reaction [N,N,N',N'-tetrakis(2-pyridylmethyl)ethylenediamine results in decreased expression of SLC30A1 mRNA]] (PMID 19720134)
- [N,N,N',N'-tetrakis(2-pyridylmethyl)ethylenediamine co-treated with ochratoxin A] results in decreased expression of SLC30A5 mRNA (PMID 19720134)
- [N,N,N',N'-tetrakis(2-pyridylmethyl)ethylenediamine co-treated with ochratoxin A] results in decreased expression of SLC30A6 mRNA (PMID 19720134)
- [N,N,N',N'-tetrakis(2-pyridylmethyl)ethylenediamine co-treated with ochratoxin A co-treated with Zinc] results in decreased expression of SLC30A7 mRNA (PMID 19720134)
- N,N,N',N'-tetrakis(2-pyridylmethyl)ethylenediamine promotes the reaction [ochratoxin A results in decreased expression of SLC30A7 mRNA] (PMID 19720134)
- Zinc deficiency promotes the reaction [ochratoxin A results in decreased expression of SLC39A1 mRNA] (PMID 19720134)
- [ochratoxin A co-treated with N,N,N',N'-tetrakis(2-pyridylmethyl)ethylenediamine co-treated with Zinc] results in decreased expression of SLC39A10 mRNA (PMID 19720134)
- [ochratoxin A co-treated with N,N,N',N'-tetrakis(2-pyridylmethyl)ethylenediamine] results in decreased expression of SLC39A10 mRNA (PMID 19720134)
- [ochratoxin A co-treated with N,N,N',N'-tetrakis(2-pyridylmethyl)ethylenediamine] results in decreased expression of SLC39A14 mRNA (PMID 19720134)
- [ochratoxin A results in increased acetylation of SLC50A1 promoter] which results in increased expression of SLC50A1 mRNA (PMID 29098329, 29098329)
- [Citrinin co-treated with ochratoxin A] results in decreased expression of SLC5A1 mRNA (PMID 29673704)
- 1-(2-(3,4-dichlorophenyl)ethyl)-4-methylpiperazine promotes the reaction [ochratoxin A results in decreased expression of SLC7A11 protein] (PMID 38896176)
- ferrostatin-1 inhibits the reaction [ochratoxin A results in decreased expression of SLC7A11 protein] (PMID 38896176)
- tetrahydro-N, N-dimethyl-2,2-diphenyl-3-furanmethanamine hydrochloride inhibits the reaction [ochratoxin A results in decreased expression of SLC7A11 protein] (PMID 38896176)
- SLCO1A2 protein results in increased uptake of ochratoxin A (PMID 28532671)
- SLCO1B1 protein affects the uptake of ochratoxin A (PMID 28532671)
- SLCO1B3 protein results in increased transport of ochratoxin A (PMID 32470353)
- SLCO2B1 protein results in increased uptake of ochratoxin A (PMID 28532671)
- 4-(4-(3-(pyridin-2-yl)-1H-pyrazol-4-yl)pyridin-2-yl)-N-(tetrahydro-2H-pyran-4-yl)benzamide inhibits the reaction [ochratoxin A results in increased expression of SMAD2 mRNA] (PMID 32617660)
- 4-(4-(3-(pyridin-2-yl)-1H-pyrazol-4-yl)pyridin-2-yl)-N-(tetrahydro-2H-pyran-4-yl)benzamide inhibits the reaction [ochratoxin A results in increased expression of SMAD2 protein] (PMID 35543154)
- ochratoxin A results in increased expression of and results in increased phosphorylation of SMAD2 protein (PMID 35543154)
- SMAD2 results in increased susceptibility to ochratoxin A (PMID 35543154)
- 4-(4-(3-(pyridin-2-yl)-1H-pyrazol-4-yl)pyridin-2-yl)-N-(tetrahydro-2H-pyran-4-yl)benzamide inhibits the reaction [ochratoxin A results in increased expression of SMAD3 mRNA] (PMID 32617660)
- 4-(4-(3-(pyridin-2-yl)-1H-pyrazol-4-yl)pyridin-2-yl)-N-(tetrahydro-2H-pyran-4-yl)benzamide inhibits the reaction [ochratoxin A results in increased expression of SMAD3 protein] (PMID 35543154)
- ochratoxin A results in increased expression of and results in increased phosphorylation of SMAD3 protein (PMID 35543154)
- SMAD3 results in increased susceptibility to ochratoxin A (PMID 35543154)
- [Citrinin co-treated with ochratoxin A] results in decreased expression of SNRPF protein (PMID 39638853)
- [Citrinin co-treated with ochratoxin A] results in increased expression of SOD1 protein (PMID 39638853)
- [ochratoxin A results in increased acetylation of SPATA20 promoter] which results in increased expression of SPATA20 mRNA (PMID 29098329, 29098329)
- [ochratoxin A results in increased acetylation of SPOCK1 promoter] which results in increased expression of SPOCK1 mRNA (PMID 29098329, 29098329)
- [ochratoxin A results in increased acetylation of SPON2 promoter] which results in increased expression of SPON2 mRNA (PMID 29098329, 29098329)
- [Citrinin co-treated with ochratoxin A] results in decreased expression of SRSF5 protein (PMID 39638853)
- [beauvericin co-treated with enniatins co-treated with ochratoxin A] results in decreased expression of SRXN1 mRNA (PMID 34015425)
- [Plant Extracts co-treated with ochratoxin A] results in decreased expression of SRXN1 mRNA (PMID 34015425)
- [Zearalenone co-treated with ochratoxin A] results in decreased expression of SRXN1 mRNA (PMID 34015425)
- [Citrinin co-treated with ochratoxin A] results in decreased expression of SSR3 protein (PMID 39638853)
- [ochratoxin A results in increased acetylation of ST3GAL5 promoter] which results in increased expression of ST3GAL5 mRNA (PMID 29098329, 29098329)
- [ochratoxin A results in decreased acetylation of TDG promoter] which results in decreased expression of TDG mRNA (PMID 29098329, 29098329)
- [ochratoxin A results in decreased acetylation of TFDP2 promoter] which results in decreased expression of TFDP2 mRNA (PMID 29098329, 29098329)
- [Citrinin co-treated with ochratoxin A] results in decreased activity of THRB protein (PMID 27481073)
- [ochratoxin A results in increased acetylation of TIMP2 promoter] which results in increased expression of TIMP2 mRNA (PMID 29098329, 29098329)
- ochratoxin A results in decreased expression of and affects the localization of TJP1 protein (PMID 30763683)
- [Citrinin co-treated with ochratoxin A] results in decreased expression of TMSB4X protein (PMID 39638853)
- [ochratoxin A co-treated with Citrinin] results in increased expression of TNF mRNA (PMID 29673704)
- [ochratoxin A co-treated with Citrinin] results in increased expression of TNF protein (PMID 29673704)
- pyrazolanthrone inhibits the reaction [[ochratoxin A co-treated with Citrinin] results in increased expression of TNF mRNA] (PMID 29673704)
- Quercetin inhibits the reaction [ochratoxin A results in increased expression of TNF protein] (PMID 25532488)
- U 0126 inhibits the reaction [[ochratoxin A co-treated with Citrinin] results in increased expression of TNF mRNA] (PMID 29673704)
- [Citrinin co-treated with ochratoxin A] results in decreased expression of TNFAIP1 mRNA (PMID 30428381)
- [ochratoxin A results in increased acetylation of TNFAIP3 promoter] which results in increased expression of TNFAIP3 mRNA (PMID 29098329, 29098329)
- [ochratoxin A co-treated with Citrinin] results in increased expression of TNFRSF10D mRNA (PMID 30428381)
- [Citrinin co-treated with ochratoxin A] results in decreased expression of TNFRSF12A mRNA (PMID 30428381)
- [Citrinin co-treated with ochratoxin A] results in decreased expression of TNFRSF1A mRNA (PMID 30428381)
- [Citrinin co-treated with ochratoxin A] results in decreased expression of TOMM6 protein (PMID 39638853)
- [ochratoxin A results in decreased acetylation of TOPBP1 promoter] which results in decreased expression of TOPBP1 mRNA (PMID 29098329, 29098329)
- ochratoxin A results in increased expression of and results in increased phosphorylation of TP53 protein (PMID 32910239)
- [ochratoxin A results in decreased acetylation of TRAK2 promoter] which results in decreased expression of TRAK2 mRNA (PMID 29098329, 29098329)
- Oleanolic Acid inhibits the reaction [ochratoxin A results in decreased expression of TRAP1 protein] (PMID 33465424)
- TRAP1 protein affects the reaction [Oleanolic Acid inhibits the reaction [ochratoxin A results in decreased expression of TRAP1 protein]] (PMID 33465424)
- [ochratoxin A results in decreased acetylation of TRIB3 promoter] which results in decreased expression of TRIB3 mRNA (PMID 29098329, 29098329)
- [ochratoxin A results in decreased acetylation of TSNAX promoter] which results in decreased expression of TSNAX mRNA (PMID 29098329, 29098329)
- [ochratoxin A results in decreased acetylation of TWF1 promoter] which results in decreased expression of TWF1 mRNA (PMID 29098329, 29098329)
- [Citrinin co-treated with ochratoxin A] results in increased expression of TXN protein (PMID 39638853)
- [beauvericin co-treated with enniatins co-treated with ochratoxin A] results in increased expression of TXNIP mRNA (PMID 34015425)
- [Plant Extracts co-treated with ochratoxin A co-treated with Zearalenone] results in increased expression of TXNIP mRNA (PMID 34015425)
- [Plant Extracts co-treated with ochratoxin A] results in increased expression of TXNIP mRNA (PMID 34015425)
- [Zearalenone co-treated with ochratoxin A] results in increased expression of TXNIP mRNA (PMID 34015425)
- [Citrinin co-treated with ochratoxin A] results in increased expression of TXNRD1 protein (PMID 39638853)
- [Citrinin co-treated with ochratoxin A] results in increased expression of UBE2I protein (PMID 39638853)
- [beauvericin co-treated with enniatins co-treated with ochratoxin A] results in increased expression of UCP2 mRNA (PMID 34015425)
- [Plant Extracts co-treated with ochratoxin A co-treated with Zearalenone co-treated with beauvericin] results in decreased expression of UCP2 mRNA (PMID 34015425)
- [Plant Extracts co-treated with ochratoxin A co-treated with Zearalenone] results in increased expression of UCP2 mRNA (PMID 34015425)
- [Plant Extracts co-treated with ochratoxin A] results in increased expression of UCP2 mRNA (PMID 34015425)
- Oxygen deficiency inhibits the reaction [ochratoxin A results in decreased expression of VEGFA protein] (PMID 21554934)
- [Citrinin co-treated with ochratoxin A] results in decreased expression of VIM protein (PMID 39638853)
- [ochratoxin A co-treated with Citrinin] results in decreased expression of VIM mRNA (PMID 29673704)
- [ochratoxin A co-treated with Citrinin] results in increased expression of VIM protein (PMID 29673704)
- [Citrinin co-treated with ochratoxin A] results in increased expression of WARS1 protein (PMID 39638853)
- [Citrinin co-treated with ochratoxin A] results in increased expression of XAB2 protein (PMID 39638853)
- [ochratoxin A results in decreased acetylation of ZBTB18 promoter] which results in decreased expression of ZBTB18 mRNA (PMID 29098329, 29098329)
- [ochratoxin A results in decreased acetylation of ZNF518A promoter] which results in decreased expression of ZNF518A mRNA (PMID 29098329, 29098329)
- [ochratoxin A results in decreased acetylation of ZZZ3 promoter] which results in decreased expression of ZZZ3 mRNA (PMID 29098329, 29098329)

Effects on cell and tissue processes:
- ochratoxin A results in decreased activation of protein kinase B activity, in Kidney Tubules, Proximal, Epithelial Cells, Cell Line, Transformed (PMID 34101318)
- [Gliotoxin co-treated with ochratoxin A] results in increased apoptotic process, in Neurons, Cell Line, Tumor (PMID 39947449)
- ochratoxin A results in increased apoptotic process, in Kidney Tubules, Proximal, Epithelial Cells, Cell Line (PMID 25002221, 32617660)
- ochratoxin A results in increased apoptotic process, in Kidney Tubules, Proximal, Cell Line (PMID 33465424)
- ochratoxin A results in increased apoptotic process, in Caco-2 Cells (PMID 30763683)
- ochratoxin A results in increased apoptotic process, in Astrocytes, Cell Line, Transformed (PMID 31154016)
- ochratoxin A results in increased apoptotic process, in Neurons, Cell Line, Tumor (PMID 39947449)
- Oleanolic Acid inhibits the reaction [ochratoxin A results in increased apoptotic process], in Kidney Tubules, Proximal, Cell Line (PMID 33465424)
- U 0126 inhibits the reaction [ochratoxin A results in increased apoptotic process], in Kidney Tubules, Proximal, Epithelial Cells, Cell Line (PMID 25002221)
- ochratoxin A results in decreased ATP biosynthetic process, in Neutrophils (PMID 27597255)
- ochratoxin A results in increased ATP biosynthetic process, in HEK293 Cells (PMID 30876885)
- ochratoxin A results in increased autophagy, in HEK293 Cells (PMID 24755393)
- ochratoxin A results in increased autophagy of mitochondrion, in HEK293 Cells (PMID 24755393)
- ochratoxin A results in increased calcium import into the mitochondrion, in Astrocytes, Cell Line, Transformed, Mitochondria (PMID 31154016)
- ochratoxin A affects calcium ion homeostasis, in Astrocytes, Cell Line, Transformed, Mitochondria (PMID 31154016)
- ochratoxin A inhibits the reaction [CXCL12 protein results in increased cell chemotaxis], in Jurkat Cells (PMID 26314263)
- ochratoxin A metabolite inhibits the reaction [CXCL12 protein results in increased cell chemotaxis], in Jurkat Cells (PMID 26314263)
- 1-aminobenzotriazole inhibits the reaction [ochratoxin A results in increased cell death], in Kidney Tubules, Proximal, Epithelial Cells, Cells, Cultured (PMID 32905824)
- 6-(7-nitro-2,1,3-benzoxadiazol-4-ylthio)hexanol promotes the reaction [ochratoxin A results in increased cell death], in Kidney Tubules, Proximal, Epithelial Cells, Cells, Cultured (PMID 32905824)
- Bentonite inhibits the reaction [ochratoxin A results in increased cell death], in Caco-2 Cells (PMID 27153755)
- illite inhibits the reaction [ochratoxin A results in increased cell death], in Caco-2 Cells (PMID 27153755)
